Peptidoglycan biosynthesis in Geobacter sulfurreducens PCA
Subsystem of Published model iJS747, a genome-scale metabolic model of Geobacter sulfurreducens PCA. It holds 1 reaction and 1 gene.
The model file names no subsystems; reactions are grouped by the subsystem or pathway that their identifiers have in BiGG, VMH, KEGG or MetaCyc, so a group may be only a fragment of its pathway.

- acmama + h2o -> acmam + ala-L in the cytoplasm. N-acetylmuramoyl-L-alanine amidase (EC 3.5.1.28), encoded by GSU1821.